Pathway figure: Metabolic Effectors of Chromatin, Signaling Pathways, and Transcription Factors
Paper: Metabolic Regulation of Tissue Stem Cells. Suzanne N. Shapira, et al. Trends Cell Biol. ;30(7):566-576. PMC8059102, F1

Caption: (A) Many substrates and co-factors for chromatin-modifying enzymes are derived from metabolic pathways involving the TCA cycle, methionine cycle, folate cycle, glycolysis, β-oxidation, and the hexosamine pathway. These metabolites can serve as activators or inhibitors of epigenetic writers such as Jumonji C (JmjC) domain-containing proteins, DNA methyltransferases (DNMTs), and histone acetyltransferases (HATs), Ten-eleven translocase DNA demethylases (TETs), and histone deacetylases (HDACs). (B) Metabolites can influence nutrient sensing signaling pathways. The kinase complex mTORC1 can only be activated by growth factor-induced signaling when the amino acids arginine and leucine, as well as the co-factor S-adenosyl methionine (SAM), are sensed inside the cell. In addition, energy balance communicated through the cellular AMP/ADP to ATP ratio can be sensed by AMPK. (C) Transcription factors can be directly regulated by metabolites; for example, the tryptophan metabolite kynurenine is an endogenous agonist for the aryl hydrocarbon receptor, and α-KG binds to and activates IKKβ and initiates NF-κβ signaling.
